HRK1
Saccharomyces cerevisiae, iPTMnet

Note: the organism is that of the substrates

Substrates (phosphorylation sites) (1):
- HRK1 (putative serine/threonine protein kinase HRK1): S47 (PhosphoGRID); PMID 17563356, 19684113, 21177495
